SP7 (Sp7 transcription factor)
Homo sapiens, TRRUST v2

Content: regulatory links found by sentence-based text mining and checked by hand

Activated targets (1):
- COL11A2 (collagen type XI alpha 2 chain): PMID 16734381
